Organism: Rhodospirillum rubrum (strain ATCC 11170 / ATH 1.1.1 / DSM 467 / LMG 4362 / NCIMB 8255 / S1)

Sub-pathway: L-seryl-tRNA(Sec) from L-serine and tRNA(Sec)
Step 1 of 1: Serine--tRNA ligase, gene serS (Rru_A1770), UniProt Q2RTH5, EC 6.1.1.11
  tRNA(Ser) + L-serine + ATP = L-seryl-tRNA(Ser) + AMP + diphosphate + H(+) [RHEA:12292]
  tRNA(Sec) + L-serine + ATP = L-seryl-tRNA(Sec) + AMP + diphosphate + H(+) [RHEA:42580]
  Location: Cytoplasm
  Evidence for the pathway: by sequence model

Pathway: selenocysteinyl-tRNA(Sec) biosynthesis (aminoacyl-trna biosynthesis) in Rhodospirillum rubrum (strain ATCC 11170 / ATH 1.1.1 / DSM 467 / LMG 4362 / NCIMB 8255 / S1).
